Glyphosate (part 2 of 3)
Mus musculus, Comparative Toxicogenomics Database, MeSH D000097797

- [lard co-treated with Cholesterol, Dietary co-treated with Dietary Sucrose co-treated with Fructose co-treated with Glucose co-treated with Glyphosate] results in increased expression of H2-M3 mRNA (PMID 37567420)
- [lard co-treated with Cholesterol, Dietary co-treated with Dietary Sucrose co-treated with Fructose co-treated with Glucose co-treated with Glyphosate] results in increased expression of H2-Q5 mRNA (PMID 37567420)
- [lard co-treated with Cholesterol, Dietary co-treated with Dietary Sucrose co-treated with Fructose co-treated with Glucose co-treated with Glyphosate] results in increased expression of H2-Q7 mRNA (PMID 37567420)
- [lard co-treated with Cholesterol, Dietary co-treated with Dietary Sucrose co-treated with Fructose co-treated with Glucose co-treated with Glyphosate] results in increased expression of H2-T10 mRNA (PMID 37567420)
- [lard co-treated with Cholesterol, Dietary co-treated with Dietary Sucrose co-treated with Fructose co-treated with Glucose co-treated with Glyphosate] results in increased expression of HK3 mRNA (PMID 37567420)
- [lard co-treated with Cholesterol, Dietary co-treated with Dietary Sucrose co-treated with Fructose co-treated with Glucose co-treated with Glyphosate] results in increased expression of HMMR mRNA (PMID 37567420)
- [lard co-treated with Cholesterol, Dietary co-treated with Dietary Sucrose co-treated with Fructose co-treated with Glucose co-treated with Glyphosate] results in increased expression of IFI204 mRNA (PMID 37567420)
- [lard co-treated with Cholesterol, Dietary co-treated with Dietary Sucrose co-treated with Fructose co-treated with Glucose co-treated with Glyphosate] results in increased expression of IFI206 mRNA (PMID 37567420)
- [lard co-treated with Cholesterol, Dietary co-treated with Dietary Sucrose co-treated with Fructose co-treated with Glucose co-treated with Glyphosate] results in increased expression of IFI27L2A mRNA (PMID 37567420)
- [lard co-treated with Cholesterol, Dietary co-treated with Dietary Sucrose co-treated with Fructose co-treated with Glucose co-treated with Glyphosate] results in increased expression of IFI47 mRNA (PMID 37567420)
- [lard co-treated with Cholesterol, Dietary co-treated with Dietary Sucrose co-treated with Fructose co-treated with Glucose co-treated with Glyphosate] results in increased expression of IFIT1 mRNA (PMID 37567420)
- [lard co-treated with Cholesterol, Dietary co-treated with Dietary Sucrose co-treated with Fructose co-treated with Glucose co-treated with Glyphosate] results in increased expression of IFIT2 mRNA (PMID 37567420)
- [lard co-treated with Cholesterol, Dietary co-treated with Dietary Sucrose co-treated with Fructose co-treated with Glucose co-treated with Glyphosate] results in increased expression of IFIT3 mRNA (PMID 37567420)
- [lard co-treated with Cholesterol, Dietary co-treated with Dietary Sucrose co-treated with Fructose co-treated with Glucose co-treated with Glyphosate] results in increased expression of IFIT3B mRNA (PMID 37567420)
- [lard co-treated with Cholesterol, Dietary co-treated with Dietary Sucrose co-treated with Fructose co-treated with Glucose co-treated with Glyphosate] results in increased expression of IFITM7 mRNA (PMID 37567420)
- [lard co-treated with Cholesterol, Dietary co-treated with Dietary Sucrose co-treated with Fructose co-treated with Glucose co-treated with Glyphosate] results in decreased expression of IGHM mRNA (PMID 37567420)
- [lard co-treated with Cholesterol, Dietary co-treated with Dietary Sucrose co-treated with Fructose co-treated with Glucose co-treated with Glyphosate] results in increased expression of IGHV1-74 mRNA (PMID 37567420)
- [lard co-treated with Cholesterol, Dietary co-treated with Dietary Sucrose co-treated with Fructose co-treated with Glucose co-treated with Glyphosate] results in increased expression of IGKV14-100 mRNA (PMID 37567420)
- [lard co-treated with Cholesterol, Dietary co-treated with Dietary Sucrose co-treated with Fructose co-treated with Glucose co-treated with Glyphosate] results in increased expression of IGKV3-7 mRNA (PMID 37567420)
- [lard co-treated with Cholesterol, Dietary co-treated with Dietary Sucrose co-treated with Fructose co-treated with Glucose co-treated with Glyphosate] results in decreased expression of IGKV4-55 mRNA (PMID 37567420)
- [lard co-treated with Cholesterol, Dietary co-treated with Dietary Sucrose co-treated with Fructose co-treated with Glucose co-treated with Glyphosate] results in increased expression of IGKV4-57 mRNA (PMID 37567420)
- [lard co-treated with Cholesterol, Dietary co-treated with Dietary Sucrose co-treated with Fructose co-treated with Glucose co-treated with Glyphosate] results in increased expression of IGKV4-61 mRNA (PMID 37567420)
- [lard co-treated with Cholesterol, Dietary co-treated with Dietary Sucrose co-treated with Fructose co-treated with Glucose co-treated with Glyphosate] results in increased expression of IGTP mRNA (PMID 37567420)
- IL13 protein affects the reaction [Glyphosate results in increased expression of IL33 protein] (PMID 25172162)
- IL13 protein affects the reaction [Glyphosate results in increased expression of IL5 protein] (PMID 25172162)
- IL13 protein affects the reaction [Glyphosate results in increased expression of TSLP protein] (PMID 25172162)
- [lard co-treated with Cholesterol, Dietary co-treated with Dietary Sucrose co-treated with Fructose co-treated with Glucose co-treated with Glyphosate] results in increased expression of IL18RAP mRNA (PMID 37567420)
- [lard co-treated with Cholesterol, Dietary co-treated with Dietary Sucrose co-treated with Fructose co-treated with Glucose co-treated with Glyphosate] results in increased expression of IL27 mRNA (PMID 37567420)
- [lard co-treated with Cholesterol, Dietary co-treated with Dietary Sucrose co-treated with Fructose co-treated with Glucose co-treated with Glyphosate] results in increased expression of IRF1 mRNA (PMID 37567420)
- [lard co-treated with Cholesterol, Dietary co-treated with Dietary Sucrose co-treated with Fructose co-treated with Glucose co-treated with Glyphosate] results in increased expression of IRF7 mRNA (PMID 37567420)
- [lard co-treated with Cholesterol, Dietary co-treated with Dietary Sucrose co-treated with Fructose co-treated with Glucose co-treated with Glyphosate] results in increased expression of IRGM1 mRNA (PMID 37567420)
- [lard co-treated with Cholesterol, Dietary co-treated with Dietary Sucrose co-treated with Fructose co-treated with Glucose co-treated with Glyphosate] results in increased expression of IRGM2 mRNA (PMID 37567420)
- [lard co-treated with Cholesterol, Dietary co-treated with Dietary Sucrose co-treated with Fructose co-treated with Glucose co-treated with Glyphosate] results in decreased expression of KCTD8 mRNA (PMID 37567420)
- [lard co-treated with Cholesterol, Dietary co-treated with Dietary Sucrose co-treated with Fructose co-treated with Glucose co-treated with Glyphosate] results in decreased expression of KIF27 mRNA (PMID 37567420)
- [lard co-treated with Cholesterol, Dietary co-treated with Dietary Sucrose co-treated with Fructose co-treated with Glucose co-treated with Glyphosate] results in increased expression of KIF4 mRNA (PMID 37567420)
- [lard co-treated with Cholesterol, Dietary co-treated with Dietary Sucrose co-treated with Fructose co-treated with Glucose co-treated with Glyphosate] results in increased expression of KLK1B4 mRNA (PMID 37567420)
- [lard co-treated with Cholesterol, Dietary co-treated with Dietary Sucrose co-treated with Fructose co-treated with Glucose co-treated with Glyphosate] results in increased expression of KLRG1 mRNA (PMID 37567420)
- [lard co-treated with Cholesterol, Dietary co-treated with Dietary Sucrose co-treated with Fructose co-treated with Glucose co-treated with Glyphosate] results in increased expression of KNL1 mRNA (PMID 37567420)
- [lard co-treated with Cholesterol, Dietary co-treated with Dietary Sucrose co-treated with Fructose co-treated with Glucose co-treated with Glyphosate] results in decreased expression of KRT17 mRNA (PMID 37567420)
- [lard co-treated with Cholesterol, Dietary co-treated with Dietary Sucrose co-treated with Fructose co-treated with Glucose co-treated with Glyphosate] results in increased expression of LGALS3BP mRNA (PMID 37567420)
- [lard co-treated with Cholesterol, Dietary co-treated with Dietary Sucrose co-treated with Fructose co-treated with Glucose co-treated with Glyphosate] results in increased expression of LST1 mRNA (PMID 37567420)
- Glyphosate results in increased lipidation of and results in increased localization of MAP1LC3A protein (PMID 33159990)
- [lard co-treated with Cholesterol, Dietary co-treated with Dietary Sucrose co-treated with Fructose co-treated with Glucose co-treated with Glyphosate] results in decreased expression of MATR3-PS2 mRNA (PMID 37567420)
- [lard co-treated with Cholesterol, Dietary co-treated with Dietary Sucrose co-treated with Fructose co-treated with Glucose co-treated with Glyphosate] results in increased expression of MFAP4 mRNA (PMID 37567420)
- [lard co-treated with Cholesterol, Dietary co-treated with Dietary Sucrose co-treated with Fructose co-treated with Glucose co-treated with Glyphosate] results in decreased expression of MID1-PS1 mRNA (PMID 37567420)
- [lard co-treated with Cholesterol, Dietary co-treated with Dietary Sucrose co-treated with Fructose co-treated with Glucose co-treated with Glyphosate] results in increased expression of MIR1945 mRNA (PMID 37567420)
- [lard co-treated with Cholesterol, Dietary co-treated with Dietary Sucrose co-treated with Fructose co-treated with Glucose co-treated with Glyphosate] results in increased expression of MKI67 mRNA (PMID 37567420)
- [lard co-treated with Cholesterol, Dietary co-treated with Dietary Sucrose co-treated with Fructose co-treated with Glucose co-treated with Glyphosate] results in increased expression of MMP25 mRNA (PMID 37567420)
- [lard co-treated with Cholesterol, Dietary co-treated with Dietary Sucrose co-treated with Fructose co-treated with Glucose co-treated with Glyphosate] results in decreased expression of MS4A1 mRNA (PMID 37567420)
- [lard co-treated with Cholesterol, Dietary co-treated with Dietary Sucrose co-treated with Fructose co-treated with Glucose co-treated with Glyphosate] results in increased expression of MS4A4D mRNA (PMID 37567420)
- [lard co-treated with Cholesterol, Dietary co-treated with Dietary Sucrose co-treated with Fructose co-treated with Glucose co-treated with Glyphosate] results in increased expression of MS4A6C mRNA (PMID 37567420)
- [lard co-treated with Cholesterol, Dietary co-treated with Dietary Sucrose co-treated with Fructose co-treated with Glucose co-treated with Glyphosate] results in increased expression of MSR1 mRNA (PMID 37567420)
- [lard co-treated with Cholesterol, Dietary co-treated with Dietary Sucrose co-treated with Fructose co-treated with Glucose co-treated with Glyphosate] results in increased expression of MX1 mRNA (PMID 37567420)
- [lard co-treated with Cholesterol, Dietary co-treated with Dietary Sucrose co-treated with Fructose co-treated with Glucose co-treated with Glyphosate] results in increased expression of MX2 mRNA (PMID 37567420)
- [lard co-treated with Cholesterol, Dietary co-treated with Dietary Sucrose co-treated with Fructose co-treated with Glucose co-treated with Glyphosate] results in increased expression of NCAPG mRNA (PMID 37567420)
- [lard co-treated with Cholesterol, Dietary co-treated with Dietary Sucrose co-treated with Fructose co-treated with Glucose co-treated with Glyphosate] results in increased expression of NCF1 mRNA (PMID 37567420)
- [lard co-treated with Cholesterol, Dietary co-treated with Dietary Sucrose co-treated with Fructose co-treated with Glucose co-treated with Glyphosate] results in increased expression of NCR1 mRNA (PMID 37567420)
- [lard co-treated with Cholesterol, Dietary co-treated with Dietary Sucrose co-treated with Fructose co-treated with Glucose co-treated with Glyphosate] results in increased expression of NFE2 mRNA (PMID 37567420)
- [lard co-treated with Cholesterol, Dietary co-treated with Dietary Sucrose co-treated with Fructose co-treated with Glucose co-treated with Glyphosate] results in increased expression of NFKBID mRNA (PMID 37567420)
- Melatonin inhibits the reaction [Glyphosate results in decreased expression of NIS mRNA] (PMID 33159990)
- [lard co-treated with Cholesterol, Dietary co-treated with Dietary Sucrose co-treated with Fructose co-treated with Glucose co-treated with Glyphosate] results in increased expression of NKG7 mRNA (PMID 37567420)
- [lard co-treated with Cholesterol, Dietary co-treated with Dietary Sucrose co-treated with Fructose co-treated with Glucose co-treated with Glyphosate] results in increased expression of NLRC5 mRNA (PMID 37567420)
- [lard co-treated with Cholesterol, Dietary co-treated with Dietary Sucrose co-treated with Fructose co-treated with Glucose co-treated with Glyphosate] results in increased expression of NUF2 mRNA (PMID 37567420)
- [lard co-treated with Cholesterol, Dietary co-treated with Dietary Sucrose co-treated with Fructose co-treated with Glucose co-treated with Glyphosate] results in increased expression of OAS1A mRNA (PMID 37567420)
- [lard co-treated with Cholesterol, Dietary co-treated with Dietary Sucrose co-treated with Fructose co-treated with Glucose co-treated with Glyphosate] results in increased expression of OASL1 mRNA (PMID 37567420)
- [lard co-treated with Cholesterol, Dietary co-treated with Dietary Sucrose co-treated with Fructose co-treated with Glucose co-treated with Glyphosate] results in decreased expression of OBSCN mRNA (PMID 37567420)
- XAF1 protein affects the reaction [Glyphosate results in increased cleavage of PARP1 protein] (PMID 29908847)
- [lard co-treated with Cholesterol, Dietary co-treated with Dietary Sucrose co-treated with Fructose co-treated with Glucose co-treated with Glyphosate] results in increased expression of PARP14 mRNA (PMID 37567420)
- [lard co-treated with Cholesterol, Dietary co-treated with Dietary Sucrose co-treated with Fructose co-treated with Glucose co-treated with Glyphosate] results in decreased expression of PAX6 mRNA (PMID 37567420)
- [lard co-treated with Cholesterol, Dietary co-treated with Dietary Sucrose co-treated with Fructose co-treated with Glucose co-treated with Glyphosate] results in increased expression of PBK mRNA (PMID 37567420)
- [2,4-Dichlorophenoxyacetic Acid co-treated with Glyphosate] promotes the reaction [[lard co-treated with Cholesterol co-treated with Glucose co-treated with Sucrose co-treated with Fructose] results in decreased expression of PCNA protein] (PMID 37615203)
- [2,4-Dichlorophenoxyacetic Acid co-treated with Glyphosate] results in decreased expression of PCNA protein (PMID 37615203)
- [Glyphosate co-treated with lard co-treated with Cholesterol co-treated with Glucose co-treated with Sucrose co-treated with Fructose] results in decreased expression of PCNA protein (PMID 37615203)
- Glyphosate results in decreased expression of and affects the localization of PCNT protein (PMID 32315717)
- [lard co-treated with Cholesterol, Dietary co-treated with Dietary Sucrose co-treated with Fructose co-treated with Glucose co-treated with Glyphosate] results in increased expression of PHF11A mRNA (PMID 37567420)
- [lard co-treated with Cholesterol, Dietary co-treated with Dietary Sucrose co-treated with Fructose co-treated with Glucose co-treated with Glyphosate] results in increased expression of PHF11B mRNA (PMID 37567420)
- [lard co-treated with Cholesterol, Dietary co-treated with Dietary Sucrose co-treated with Fructose co-treated with Glucose co-treated with Glyphosate] results in increased expression of PIMREG mRNA (PMID 37567420)
- [lard co-treated with Cholesterol, Dietary co-treated with Dietary Sucrose co-treated with Fructose co-treated with Glucose co-treated with Glyphosate] results in increased expression of PLXNA4OS1 mRNA (PMID 37567420)
- [lard co-treated with Cholesterol, Dietary co-treated with Dietary Sucrose co-treated with Fructose co-treated with Glucose co-treated with Glyphosate] results in increased expression of POPDC3 mRNA (PMID 37567420)
- [lard co-treated with Cholesterol, Dietary co-treated with Dietary Sucrose co-treated with Fructose co-treated with Glucose co-treated with Glyphosate] results in increased expression of PSMB10 mRNA (PMID 37567420)
- [lard co-treated with Cholesterol, Dietary co-treated with Dietary Sucrose co-treated with Fructose co-treated with Glucose co-treated with Glyphosate] results in increased expression of PSMB8 mRNA (PMID 37567420)
- [lard co-treated with Cholesterol, Dietary co-treated with Dietary Sucrose co-treated with Fructose co-treated with Glucose co-treated with Glyphosate] results in increased expression of PTAFR mRNA (PMID 37567420)
- [lard co-treated with Cholesterol, Dietary co-treated with Dietary Sucrose co-treated with Fructose co-treated with Glucose co-treated with Glyphosate] results in increased expression of PTPN7 mRNA (PMID 37567420)
- [lard co-treated with Cholesterol, Dietary co-treated with Dietary Sucrose co-treated with Fructose co-treated with Glucose co-treated with Glyphosate] results in increased expression of RAD51B mRNA (PMID 37567420)
- [lard co-treated with Cholesterol, Dietary co-treated with Dietary Sucrose co-treated with Fructose co-treated with Glucose co-treated with Glyphosate] results in increased expression of RIBC2 mRNA (PMID 37567420)
- [lard co-treated with Cholesterol, Dietary co-treated with Dietary Sucrose co-treated with Fructose co-treated with Glucose co-treated with Glyphosate] results in decreased expression of RPS11-PS2 mRNA (PMID 37567420)
- [lard co-treated with Cholesterol, Dietary co-treated with Dietary Sucrose co-treated with Fructose co-treated with Glucose co-treated with Glyphosate] results in increased expression of RTP4 mRNA (PMID 37567420)
- [lard co-treated with Cholesterol, Dietary co-treated with Dietary Sucrose co-treated with Fructose co-treated with Glucose co-treated with Glyphosate] results in increased expression of RUNX3 mRNA (PMID 37567420)
- [lard co-treated with Cholesterol, Dietary co-treated with Dietary Sucrose co-treated with Fructose co-treated with Glucose co-treated with Glyphosate] results in increased expression of SASH3 mRNA (PMID 37567420)
- [lard co-treated with Cholesterol, Dietary co-treated with Dietary Sucrose co-treated with Fructose co-treated with Glucose co-treated with Glyphosate] results in decreased expression of SCAMP4 mRNA (PMID 37567420)
- [lard co-treated with Cholesterol, Dietary co-treated with Dietary Sucrose co-treated with Fructose co-treated with Glucose co-treated with Glyphosate] results in increased expression of SCGB2B25-PS mRNA (PMID 37567420)
- [lard co-treated with Cholesterol, Dietary co-treated with Dietary Sucrose co-treated with Fructose co-treated with Glucose co-treated with Glyphosate] results in increased expression of SERPINA3F mRNA (PMID 37567420)
- [lard co-treated with Cholesterol, Dietary co-treated with Dietary Sucrose co-treated with Fructose co-treated with Glucose co-treated with Glyphosate] results in increased expression of SLAMF8 mRNA (PMID 37567420)
- Melatonin inhibits the reaction [Glyphosate affects the expression of SLC16A2 mRNA] (PMID 33159990)
- [lard co-treated with Cholesterol, Dietary co-treated with Dietary Sucrose co-treated with Fructose co-treated with Glucose co-treated with Glyphosate] results in decreased expression of SLC38A11 mRNA (PMID 37567420)
- [lard co-treated with Cholesterol, Dietary co-treated with Dietary Sucrose co-treated with Fructose co-treated with Glucose co-treated with Glyphosate] results in increased expression of SLFN9 mRNA (PMID 37567420)
- [lard co-treated with Cholesterol, Dietary co-treated with Dietary Sucrose co-treated with Fructose co-treated with Glucose co-treated with Glyphosate] results in decreased expression of SPACA9 mRNA (PMID 37567420)
- [lard co-treated with Cholesterol, Dietary co-treated with Dietary Sucrose co-treated with Fructose co-treated with Glucose co-treated with Glyphosate] results in decreased expression of SPTLC3 mRNA (PMID 37567420)
- [lard co-treated with Cholesterol, Dietary co-treated with Dietary Sucrose co-treated with Fructose co-treated with Glucose co-treated with Glyphosate] results in increased expression of STAT1 mRNA (PMID 37567420)
- [lard co-treated with Cholesterol, Dietary co-treated with Dietary Sucrose co-treated with Fructose co-treated with Glucose co-treated with Glyphosate] results in increased expression of TAP1 mRNA (PMID 37567420)
- [lard co-treated with Cholesterol, Dietary co-treated with Dietary Sucrose co-treated with Fructose co-treated with Glucose co-treated with Glyphosate] results in increased expression of TBX4 mRNA (PMID 37567420)
- [lard co-treated with Cholesterol, Dietary co-treated with Dietary Sucrose co-treated with Fructose co-treated with Glucose co-treated with Glyphosate] results in increased expression of TESPA1 mRNA (PMID 37567420)
- Melatonin inhibits the reaction [Glyphosate results in decreased expression of TG mRNA] (PMID 33159990)
- [lard co-treated with Cholesterol, Dietary co-treated with Dietary Sucrose co-treated with Fructose co-treated with Glucose co-treated with Glyphosate] results in decreased expression of TGM5 mRNA (PMID 37567420)
- [lard co-treated with Cholesterol, Dietary co-treated with Dietary Sucrose co-treated with Fructose co-treated with Glucose co-treated with Glyphosate] results in increased expression of THEMIS2 mRNA (PMID 37567420)
- [lard co-treated with Cholesterol, Dietary co-treated with Dietary Sucrose co-treated with Fructose co-treated with Glucose co-treated with Glyphosate] results in increased expression of TLR9 mRNA (PMID 37567420)
- Glyphosate results in increased expression of and results in increased secretion of TNF protein (PMID 35897073)
- [lard co-treated with Cholesterol, Dietary co-treated with Dietary Sucrose co-treated with Fructose co-treated with Glucose co-treated with Glyphosate] results in increased expression of TOP2A mRNA (PMID 37567420)
- Melatonin inhibits the reaction [Glyphosate results in decreased expression of TPO mRNA] (PMID 33159990)
- Melatonin inhibits the reaction [Glyphosate results in increased expression of TRH protein] (PMID 33159990)
- Melatonin inhibits the reaction [Glyphosate results in increased expression of TRHR mRNA] (PMID 33159990)
- [lard co-treated with Cholesterol, Dietary co-treated with Dietary Sucrose co-treated with Fructose co-treated with Glucose co-treated with Glyphosate] results in decreased expression of TRP63 mRNA (PMID 37567420)
- [lard co-treated with Cholesterol, Dietary co-treated with Dietary Sucrose co-treated with Fructose co-treated with Glucose co-treated with Glyphosate] results in increased expression of TRPM2 mRNA (PMID 37567420)
- [lard co-treated with Cholesterol, Dietary co-treated with Dietary Sucrose co-treated with Fructose co-treated with Glucose co-treated with Glyphosate] results in decreased expression of TSHB mRNA (PMID 37567420)
- Melatonin inhibits the reaction [Glyphosate results in decreased expression of TSHB protein] (PMID 33159990)
- Melatonin inhibits the reaction [Glyphosate results in decreased expression of TSHR mRNA] (PMID 33159990)
- [lard co-treated with Cholesterol, Dietary co-treated with Dietary Sucrose co-treated with Fructose co-treated with Glucose co-treated with Glyphosate] results in increased expression of UBE2C mRNA (PMID 37567420)
- [lard co-treated with Cholesterol, Dietary co-treated with Dietary Sucrose co-treated with Fructose co-treated with Glucose co-treated with Glyphosate] results in increased expression of UBE2L6 mRNA (PMID 37567420)
- [lard co-treated with Cholesterol, Dietary co-treated with Dietary Sucrose co-treated with Fructose co-treated with Glucose co-treated with Glyphosate] results in increased expression of UHRF1 mRNA (PMID 37567420)
